PtsG-EIIA (cpd16205) in ModelSEED biochemistry

Formed in:
- Mal-EIIBC + PtsG-EIIA-phosphate <=> Mal-EIIBC-phosphate + PtsG-EIIA (rxn11169)
- PtsG-EIIBC + PtsG-EIIA-phosphate <=> PtsG-EIIBC-phosphate + PtsG-EIIA (rxn11170)
- SacP-EIIBC + PtsG-EIIA-phosphate <=> SacP-EIIBC-phosphate + PtsG-EIIA (rxn11171)
- Tre-EIIBC + PtsG-EIIA-phosphate <=> Tre-EIIBC-phosphate + PtsG-EIIA (rxn11172)
Consumed in:
- HPr-His15-phosphate + PtsG-EIIA <=> HPr + PtsG-EIIA-phosphate (rxn11168)